NrtR - Mycobacteriaceae
Mycobacteriaceae, RegPrecise 3

Biological process: NAD biosynthesis
Effector: Adenosine diphosphate ribose
Regulator family: NrtR
Regulator type: Transcription factor
Regulation mode: repressor
Genomes: Mycobacterium tuberculosis H37Rv (4 genes); Mycobacterium sp. JLS (4 genes); Mycobacterium marinum M (4 genes); Mycobacterium avium 104 (4 genes); Mycobacterium smegmatis str. MC2 155 (4 genes); Mycobacterium leprae TN (4 genes); Mycobacterium flavescens PYR-GCK (4 genes); Mycobacterium vanbaalenii PYR-1 (4 genes); Mycobacterium abscessus ATCC 19977 (4 genes)
Most common sites: GTTTTCGATTATAAGTCGAAAAC, GTTTTCGACTTATAATCGAAAAC, GTTTTCGATTGTAAGTCGAAAAC, GTTTTCGACTTACAATCGAAAAC, GTTTTCGACTTATGATCGAAAAC, GTTTTCGATCATAAGTCGAAAAC

Regulated gene orthologs, most conserved first:
- nadA (Quinolinate synthetase (EC 4.1.99.-)): 9 of 9 genomes (Rv1594, Mjls_3085, MMAR_2391, MAV_3191, MSMEG_3199, ML1225, Mflv_3619, Mvan_2798, MAB_2674c)
- nadB (L-aspartate oxidase (EC 1.4.3.16)): 9 of 9 genomes (Rv1595, Mjls_3084, MMAR_2392, MAV_3190, MSMEG_3200, ML1226, Mflv_3618, Mvan_2799, MAB_2673c)
- nadC (Quinolinate phosphoribosyltransferase [decarboxylating] (EC 2.4.2.19)): 9 of 9 genomes (Rv1596, Mjls_3083, MMAR_2393, MAV_3189, MSMEG_3201, ML1227, Mflv_3617, Mvan_2800, MAB_2672c)
- nrtR (Nudix-related transcriptional regulator NrtR): 9 of 9 genomes (Rv1593c, Mjls_3086, MMAR_2390, MAV_3192, MSMEG_3198, ML1224, Mflv_3620, Mvan_2797, MAB_2675)
